Atxn2l (MGI:MGI:2446242)
Organism: Mus musculus
Type: Gene Ontology causal activity model

Other statements:
- Atxn2l (located in membrane) [sequence orthology: GO_REF:0000008]